CDP-diacylglycerol biosynthesis

Organism: Saccharomyces cerevisiae S288C
Source: YeastPathways SGD 22.5

Reactions in order:
1. CTP + a phosphatidate + H+ => a CDP-diacylglycerol + diphosphate (EC 2.7.7.41; CDPDIGLYSYN-RXN)
   enzyme: phosphatidate cytidylyltransferase, encoded by CDS1 (YBR029C)
   enzyme: putative phosphatidate cytidylyltransferase, encoded by TAM41 (YGR046W)

Genes (2): CDS1, TAM41

Identifier: PWY3O-103
Pathway class: Biosynthesis; Phospholipid Biosynthesis
Part of: superpathway of phosphatidic acid and phospholipid biosynthesis
Linked pathways: a phosphatidate -> superpathway of phosphatidate biosynthesis; a CDP-diacylglycerol -> phosphatidylinositol biosynthesis -> phospholipid biosynthesis
References: PMID 24866973, 23623749, 16943180, 21382416

Summary:
Cytidine diphosphate diacylglycerol (CDP-DAG) is a liponucleotide and the precursor to all major phospholipids in S. cerevisiae. It is synthesized in a reaction catalyzed by CDP-DAG synthase, which converts phosphatidic acid (PA) to CDP-DAG using cytidine triphosphate (CTP) as the CDP donor. There are two distinct CDP-DAG synthases in S. cerevisiae: Cds1p, localized in the endoplasmic reticulum (ER), and Tam41p, localized in the mitochondrial matrix. Both localizations represent the site of action for the CDP-DAG pathway of phospholipid biosynthesis in yeast. At the ER site, CDP-DAG generated by Cds1p can be converted to phosphatidylinositol (PI) or phosphatidylserine (PS) via PI synthase (Pis1p) and PS synthase (Cho1p), respectively. At the mitochondrial site, CDP-DAG generated by Tam41p can be sequentially converted to phosphatidylglycerol (PG) and further converted to cardiolipin. Synthesis of PI, PG, and cardiolipin occurs through similar mechanisms in mammalian cells; however, unlike yeast, mammals primarily synthesize PS from other phospholipids and not from CDP-DAG.

References: [PMID 24866973][PMID 23623749][PMID 16943180][PMID 21382416]
